central kinetochore subunit Mal2/MCM21
KEGG ortholog K11552
Symbol: MAL2, MCM21

Genes in model organisms
- Saccharomyces cerevisiae (budding yeast): MCM21
- Schizosaccharomyces pombe (fission yeast): mal2
